Mavelertinib (USAN/INN)
KEGG drug D11368

## Properties
- Formula: C18H22FN9O2
- Exact mass: 415.1880
- Mol weight: 415.43

## Efficacy
- Antineoplastic, Receptor tyrosine kinase inhibitor

## Targets
- EGFR

## Class
- Antineoplastic
- DG01918  Tyrosine kinase inhibitor
- DG01917  Receptor tyrosine kinase inhibitor

## Classification
- Drug groups > Antineoplastic > DG01918  Tyrosine kinase inhibitor > DG01917  Receptor tyrosine kinase inhibitor
- Target-based classification of drugs > Protein kinases > Receptor tyrosine kinases (RTK) > EGFR family > EGFR

## Cross-references
- CAS: 1776112-90-3
- PubChem: 384585346
